Early-onset macular degeneration
KEGG disease H03030
Category: Nervous system disease

Early-onset macular degeneration (EOMD) is an early-onset monogenic disease. Macular degeneration is a major cause of untreatable visual impairment and affects the central region of the retina and the underlying retinal pigment epithelium. It has been reported that mutations in FBN2 cause EOMD. FBN2 encodes Fibrillin 2, a glycoprotein of the elastin-rich extracellular matrix.

[Genes]
  FBN2 (fibrillin 2)

[Classification]
  Human diseases in ICD-11 classification > 09 Diseases of the visual system > Disorders of the eyeball posterior segment > Disorders of the retina > 9B75  Macular disorders

[Cross-references]
  ICD-11: 9B75.Y
  OMIM: 616118

[References]
  Ratnapriya R et al. Rare and common variants in extracellular matrix gene Fibrillin 2 (FBN2) are associated with macular degeneration. Hum Mol Genet 23:5827-37 (2014) doi:10.1093/hmg/ddu276
